EC 3.5.1.130: [amino group carrier protein]-lysine hydrolase

Class: Hydrolases (EC 3.-.-.-) > Acting on carbon-nitrogen bonds, other than peptide bonds (EC 3.5.-.-) > In linear amides (EC 3.5.1.-)
Reaction catalysed:
- [amino-group carrier protein]-C-terminal-gamma-(L-lysyl)-L-glutamate + H2O = [amino-group carrier protein]-C-terminal-L-glutamate + L-lysine
Rhea reactions: [amino-group carrier protein]-C-terminal-gamma-(L-lysyl)-L-glutamate + H2O = [amino-group carrier protein]-C-terminal-L-glutamate + L-lysine (RHEA:48684)
Comments:
- The enzyme participates in an L-lysine biosynthetic pathway in certain species of archaea and bacteria.
- In some organisms the enzyme also catalyzes the activity of EC 3.5.1.132.
Cofactors recorded on its proteins: Zn(2+) (18), Co(2+) (18)
Pathways recorded on its proteins:
- Amino-acid biosynthesis; L-lysine biosynthesis via AAA pathway; L-lysine from L-alpha-aminoadipate (Thermus route) (18)
- Amino-acid biosynthesis; L-arginine biosynthesis (15)

Swiss-Prot proteins (18 in 18 organisms):
- Aeropyrum pernix (strain ATCC 700893 / DSM 11879 / JCM 9820 / NBRC 100138 / K1): lysK (Q9YBY3)
- Deinococcus radiodurans (strain ATCC 13939 / DSM 20539 / JCM 16871 / CCUG 27074 / LMG 4051 / NBRC 15346 / NCIMB 9279 / VKM B-1422 / R1): lysK (Q9RUH3)
- Pyrobaculum aerophilum (strain ATCC 51768 / DSM 7523 / JCM 9630 / CIP 104966 / NBRC 100827 / IM2): lysK (Q8ZUG2)
- Pyrococcus abyssi (strain GE5 / Orsay): lysK (Q9V1I3)
- Pyrococcus furiosus (strain ATCC 43587 / DSM 3638 / JCM 8422 / Vc1): lysK (Q8U0B3)
- Pyrococcus horikoshii (strain ATCC 700860 / DSM 12428 / JCM 9974 / NBRC 100139 / OT-3): lysK (O59402)
- Saccharolobus islandicus (strain L.S.2.15 / Lassen #1) (Sulfolobus islandicus): lysK (C3MJ44)
- Saccharolobus islandicus (strain M.14.25 / Kamchatka #1) (Sulfolobus islandicus): lysK (C3MYT6)
- Saccharolobus islandicus (strain M.16.27) (Sulfolobus islandicus): lysK (C3MZU1)
- Saccharolobus islandicus (strain M.16.4 / Kamchatka #3) (Sulfolobus islandicus): lysK (C4KJ24)
- Saccharolobus islandicus (strain Y.G.57.14 / Yellowstone #1) (Sulfolobus islandicus): lysK (C3N866)
- Saccharolobus islandicus (strain Y.N.15.51 / Yellowstone #2) (Sulfolobus islandicus): lysK (C3NF46)
- Saccharolobus solfataricus (strain ATCC 35092 / DSM 1617 / JCM 11322 / P2) (Sulfolobus solfataricus): lysK (Q980W5)
- Sulfolobus acidocaldarius (strain ATCC 33909 / DSM 639 / JCM 8929 / NBRC 15157 / NCIMB 11770): lysK (Q4JAP7)
- Sulfurisphaera tokodaii (strain DSM 16993 / JCM 10545 / NBRC 100140 / 7) (Sulfolobus tokodaii): lysK (Q976K1)
- Thermococcus kodakarensis (strain ATCC BAA-918 / JCM 12380 / KOD1) (Pyrococcus kodakaraensis (strain KOD1)): lysK (Q5JFW4)
- Thermus thermophilus (strain ATCC 27634 / DSM 579 / HB8): lysK (Q5SHH3)
- Thermus thermophilus (strain ATCC BAA-163 / DSM 7039 / HB27): lysK (Q8VUS5)
